Text mining of the figure suggests these Homo sapiens genes: PRKAA1, PRKAA2, PRKAB2, SLC2A1, PRKAB1, IRS1, HK1, PGD, PRKAG1, PRKAG2, PRKAG3, PGLS, PDK1, G6PD, GPI, TSC1, TSC2, PFKM, RHEB, RPIA, TALDO1, ALDOA, MYC, TPI1P2, TKT, TPI1, RPS6KB1, GAPDH, HIF1A, PGK1, ENO1, PKM, LDHA, PDHA1, CS, MDH1, ACO1, FH, IDH1, DLST, OGDH, SDHA, SUCLG2
Text mining of the figure suggests these Mus musculus genes: Prkaa1, Prkaa2, Prkab2, Slc2a1, Prkab1, Hk1, Pgd, Prkag1, Prkag2, Prkag3, Pgls, Pdk1, Gpi1, Tsc1, Tsc2, Pfkm, Rheb, Rpia, Taldo1, Mtor, Aldoa, Akt2, Myc, Tkt, Akt3, Tpi1, Rps6kb1, Gapdh, Hif1a, Pgk1, Eno1, Pkm, Ldha, Pdha1, Cs, Mdh1, Aco1, fh, Idh1, Dlst, Ogdh, Sdha, Suclg2

Caption: mRNA expression of enzymes and factors involved in glycometabolism. Changes in expression levels after 48 h exposure to everolimus (closed bars, EVE) were compared with those without everolimus at 48 h (Control). The data represent the mean ± S.D. (n = 3). Statistically significant difference between EVE and control: *p < 0.05; **p < 0.01 (Student’s t-test). Abbreviations are the same as Fig.
Paper: Effect of everolimus on the glucose metabolic pathway in mouse skeletal muscle cells (C2C12). Kayoko Yoshida, et al. Metabolomics. 2017;13(8):98. PMC5501892, F4
Pathway figure: mRNA expression of enzymes and factors involved in glycometabolism
